A compound

[Properties]
- Formula: C31H44O7
- Exact mass: 528.3087
- Mol weight: 528.6769

[Classification]
- Pesticides > Pesticides > Insecticides > Others

This compound is Milbemectin.
KEGG compound C18557

[Cross-references]
- CAS: 51596-10-2
- PubChem: 124489231
- ChEBI: 39228
